RHEA:65232: 3-hydroxydodecanoyl-CoA + H2O = 3-hydroxydodecanoate + CoA + H(+)

Left side:
- 3-hydroxydodecanoyl-CoA [3-hydroxylauroyl-CoA(4−)]: CHEBI:156383; formula C33H54N7O18P3S, charge -4; SMILES CCCCCCCCCC(O)CC(=O)SCCNC(=O)CCNC(=O)[C@H](O)C(C)(C)COP(=O)([O-])OP(=O)([O-])OC[C@H]1O[C@@H](n2cnc3c(N)ncnc32)[C@H](O)[C@@H]1OP(=O)([O-])[O-]
- H2O [water]: CHEBI:15377; formula H2O, charge 0; SMILES O
Right side:
- 3-hydroxydodecanoate [3-hydroxylaurate]: CHEBI:76616; formula C12H23O3, charge -1; SMILES CCCCCCCCCC(O)CC(=O)[O-]
- CoA [coenzyme A(4−)]: CHEBI:57287; formula C21H32N7O16P3S, charge -4; SMILES CC(C)(COP(=O)([O-])OP(=O)([O-])OC[C@H]1O[C@@H](n2cnc3c(N)ncnc32)[C@H](O)[C@@H]1OP(=O)([O-])[O-])[C@@H](O)C(=O)NCCC(=O)NCCS
- H(+) [hydron]: CHEBI:15378; formula H, charge 1; SMILES [H+]
Reaction SMILES (left to right): CCCCCCCCCC(O)CC(=O)SCCNC(=O)CCNC(=O)[C@H](O)C(C)(C)COP(=O)([O-])OP(=O)([O-])OC[C@H]1O[C@@H](N2C=NC3=C2N=CN=C3N)[C@H](O)[C@@H]1OP(=O)([O-])[O-].[H]O[H]>>CCCCCCCCCC(O)CC(=O)[O-].CC(C)(COP(=O)([O-])OP(=O)([O-])OC[C@H]1O[C@@H](N2C=NC3=C2N=CN=C3N)[C@H](O)[C@@H]1OP(=O)([O-])[O-])[C@@H](O)C(=O)NCCC(=O)NCCS.[H+]
Status: approved, chemically balanced.
Gene Ontology function: GO:0052815 medium-chain fatty acyl-CoA hydrolase activity
Specific form of: a medium-chain fatty acyl-CoA + H2O = a medium-chain fatty acid + CoA + H(+) (RHEA:68184)

Enzymes curated in Swiss-Prot (2 proteins, 2 organisms):
- Escherichia coli (strain K12): tesB, Acyl-CoA thioesterase 2 (P0AGG2; physiological direction left-to-right; experimental; PMID:20547355)
- Escherichia coli O157:H7: tesB, Acyl-CoA thioesterase 2 (P0AGG3; physiological direction left-to-right; by similarity)

Literature: PMID:20547355
